Reaction: L-lysine (MNXM1364268) [side 1] + L-tryptophan (MNXM741553) [side 2] = L-lysine (MNXM1364268) [side 2] + L-tryptophan (MNXM741553) [side 1]
Mass and charge balanced. Transport between compartments.
Compounds:
- L-lysine (MNXM1364268; chebi:32551), C6H15N2O2, charge 1, SMILES [NH3+]CCCC[C@H]([NH3+])C(=O)[O-]
- L-tryptophan (MNXM741553; chebi:57912), C11H12N2O2, charge 0, SMILES [NH3+][C@@H](CC1=CNC2=C1C=CC=C2)C(=O)[O-]

The same reaction in each source database:
- BiGG: L-Lysine [cytosol] + L-Tryptophan [extracellular] = L-Tryptophan [cytosol] + L-Lysine [extracellular]
- VMH: L-lysine [extracellular] + L-tryptophan [cytosol] => L-lysine [cytosol] + L-tryptophan [extracellular]

Names: Amino Acid-Polyamine-Organocation (APC)
EC numbers: 2.A.3.8.15
Source identifiers: BiGG r1997, VMH r1997
MetaNetX MNXR105908
